# NrdR regulon

Organism: Leptothrix cholodnii SP-6
Source: RegPrecise 3
Regulator type: Transcription factor
Regulation mode: repressor
Size: 2 genes in 1 operons
Method: comparative genomics reconstruction; positions are relative to the first gene's start codon

Regulated operons:
- nrdA-nrdB. Sites: ACACTAGCGCTAGTGC at -322 (score 5.2); GCACTAGATGTAGTGC at -291 (score 5.4). Genes: nrdA (Lcho_0382): Ribonucleotide reductase of class Ia (aerobic), alpha subunit (EC 1.17.4.1); nrdB (Lcho_0383): Ribonucleotide reductase of class Ia (aerobic), beta subunit (EC 1.17.4.1).

Biological process: Deoxyribonucleotide biosynthesis
Effector: Deoxyribonucleotides
Regulator family: NrdR
Regulator locus tag: Lcho_2928
Regulog: NrdR - Comamonadaceae
